# FruR2 regulon

Organism: Stenotrophomonas maltophilia K279a
Source: RegPrecise 3
Regulator type: Transcription factor
Regulation mode: repressor
Size: 5 genes in 2 operons
Method: comparative genomics reconstruction; positions are relative to the first gene's start codon

Regulated operons:
- fruB-fruK-fruA-fruO. Sites: CATTGGAAACGTTCCCGGAA at -106 (score 5.9); CAGTGGGAACGTTCCCAATA at 3 (score 6.4). Genes: fruB (Smlt2556): PTS system, fructose-specific IIA component (EC 2.7.1.69) / Phosphotransferase system, phosphocarrier protein HPr / Phosphoenolpyruvate-protein phosphotransferase of PTS system (EC 2.7.3.9); fruK (Smlt2557): 1-phosphofructokinase (EC 2.7.1.56); fruA (Smlt2558): PTS system, fructose-specific IIB component (EC 2.7.1.69) / PTS system, fructose-specific IIC component (EC 2.7.1.69); fruO (Smlt2559): Predicted fructose-specific outer membrane porin.
- fruR2. Site: TATTGGGAACGTTCCCACTG at -126 (score 6.8). Genes: fruR2 (Smlt2555): Transcriptional regulator for fructose utilization, LacI family.

Biological process: Fructose utilization
Effector: Fructose-1-phosphate
Regulator family: LacI
Regulator locus tag: Smlt2555
Regulog: FruR2 - Xanthomonadales
